MNXR108938: 3-D-glucuronosyl-N2,6-disulfo-beta-D-glucosamine glucuronohydrolase

Reaction: D-glucuronate + N,6-O-Disulfo-D-glucosamine = 2 H(+) + 3-D-glucuronosyl-N(2),6-disulfo-beta-D-glucosamine + H2O
Mass and charge balanced.
Compounds:
- D-glucuronate (MNXM1105765; chebi:58720), C6H9O7, charge -1, SMILES O=C([O-])[C@H]1OC(O)[C@H](O)[C@@H](O)[C@@H]1O
- N,6-O-Disulfo-D-glucosamine (MNXM162690; keggC:C03789), C6H13NO11S2, charge 0, SMILES O=S(=O)(O)N[C@H]1C(O)O[C@H](COS(=O)(=O)O)[C@@H](O)[C@@H]1O
- H(+) (MNXM1; mnx:PROTON), H, charge 1, SMILES [H+]
- 3-D-glucuronosyl-N(2),6-disulfo-beta-D-glucosamine (MNXM3837; chebi:58150), C12H18NO17S2, charge -3, SMILES O=C([O-])[C@H]1OC(O[C@H]2[C@H](O)[C@@H](COS(=O)(=O)[O-])O[C@@H](O)[C@@H]2NS(=O)(=O)[O-])[C@H](O)[C@@H](O)[C@@H]1O
- H2O (WATER; mnx:WATER), H2O, charge 0, SMILES [H]O[H]
EC numbers: 3.2.1.56 (glucuronosyl-disulfoglucosamine glucuronidase)

The same reaction in each source database:
- KEGG R04512 (3-D-glucuronosyl-N2,6-disulfo-beta-D-glucosamine glucuronohydrolase): 3-D-Glucuronosyl-N2,6-disulfo-beta-D-glucosamine + H2O <=> N,6-O-Disulfo-D-glucosamine + D-Glucuronate
- KEGG R06143: G10530 + H2O <=> N,6-O-Disulfo-D-glucosamine + D-Glucuronate
- ModelSEED rxn03110 (3-D-Glucuronosyl-N2,6-disulfo-beta-D-glucosamine glucuronohydrolase; R04512): H2O + 3-D-Glucuronosyl-N2,6-disulfo-beta-D-glucosamine = Glucuronate + N2,6-Disulfo-D-glucosamine
